MNXR152667: 3-oxoacyl-[acyl-carrier-protein] reductase (n-C18:0)

Reaction: 3-Oxooctadecanoyl-[acyl-carrier protein] + NADPH = NADP(+) + (R)-3-Hydroxyoctadecanoyl-[acyl-carrier protein]
Not balanced or not checked.
Compounds:
- 3-Oxooctadecanoyl-[acyl-carrier protein] (MNXM3491; biggM:3ooctdACP), C29H53N2O9PS*, charge -1, SMILES [*]OP(=O)([O-])OCC(C)(C)C(O)C(=O)NCCC(=O)NCCSC(=O)CC(=O)CCCCCCCCCCCCCCC
- NADPH (MNXM738702; chebi:57783), C21H26N7O17P3, charge -4, SMILES NC(=O)C1=CN([C@@H]2O[C@H](COP(=O)([O-])OP(=O)([O-])OC[C@H]3O[C@@H](N4C=NC5=C4N=CN=C5N)[C@H](OP(=O)([O-])[O-])[C@@H]3O)[C@@H](O)[C@H]2O)C=CC1
- NADP(+) (MNXM5; chebi:58349), C21H25N7O17P3, charge -3, SMILES NC(=O)C1=CC=C[N+]([C@@H]2O[C@H](COP(=O)([O-])OP(=O)([O-])OC[C@H]3O[C@@H](N4C=NC5=C4N=CN=C5N)[C@H](OP(=O)([O-])[O-])[C@@H]3O)[C@@H](O)[C@H]2O)=C1
- (R)-3-Hydroxyoctadecanoyl-[acyl-carrier protein] (MNXM735180; biggM:3hoctaACP), C29H55N2O9PS*, charge -1, SMILES [*]OP(=O)([O-])OCC(C)(C)C(O)C(=O)NCCC(=O)NCCSC(=O)CC(O)CCCCCCCCCCCCCCC
EC numbers: 1.1.1.100 (3-oxoacyl-[acyl-carrier-protein] reductase)

The same reaction in each source database:
- BiGG 3OAR180 (3-oxoacyl-[acyl-carrier-protein] reductase (n-C18:0)): (R)-3-Hydroxyoctadecanoyl-[acyl-carrier protein] + Nicotinamide adenine dinucleotide phosphate = 3-Oxooctadecanoyl-[acyl-carrier protein] + H+ + Nicotinamide adenine dinucleotide phosphate - reduced
- BiGG 3OAR180_1 (3-oxoacyl-[acyl-carrier-protein] reductase (n-C18:0)): (R)-3-Hydroxyoctadecanoyl-[acyl-carrier protein] + Nicotinamide adenine dinucleotide phosphate = 3-Oxooctadecanoyl-[acyl-carrier protein] + H+ + Nicotinamide adenine dinucleotide phosphate - reduced
